hsa-miR-6511b-5p
Homo sapiens, miRTarBase

Content: experimentally tested microRNA to target interactions; genes are those of the organism named

Weak evidence from HITS-CLIP, PMID 19536157 (3):
NLRC5, ICOSLG, CFAP73

Weak evidence from HITS-CLIP, PMID 23313552 (10):
BHMT2 GDF5-AS1 GPRIN3 HAS2 LLGL1 MSRB2 MYPN NAP1L4 NIF3L1 RNF19B

Weak evidence from HITS-CLIP, PMID 23706177 (1):
- GSTO2 (glutathione S-transferase omega 2)

Weak evidence from HITS-CLIP, PMID 23824327 (9):
- RNF11 (ring finger protein 11)
- SIX6 (SIX homeobox 6)
- CEP43 (centrosomal protein 43)
- TENT5B (terminal nucleotidyltransferase 5B)
- BSN (bassoon presynaptic cytomatrix protein)
- RAB3B (RAB3B, member RAS oncogene family)
- SVIP (small VCP interacting protein)
- AFG2A (AAA ATPase AFG2A)
- GOSR2 (golgi SNAP receptor complex member 2)

Weak evidence from HITS-CLIP, PMID 27418678 (2):
- TMEM245 (transmembrane protein 245)
- ZDHHC14 (zDHHC palmitoyltransferase 14)

Weak evidence from PAR-CLIP, PMID 20371350 (4):
ATOX1, HSPB6, POGK, PUS3

Weak evidence from PAR-CLIP, PMID 21572407 (4):
PITPNC1, RUFY2, SLC35F5, HOXC8

Weak evidence from PAR-CLIP, PMID 22012620 (6):
- ADAM28 (ADAM metallopeptidase domain 28)
- CAPN1 (calpain 1)
- HCN4 (hyperpolarization activated cyclic nucleotide gated potassium channel 4)
- SNRPD3 (small nuclear ribonucleoprotein D3 polypeptide)
- SNX29 (sorting nexin 29)
- UHMK1 (U2AF homology motif kinase 1)

Weak evidence from PAR-CLIP, PMID 22100165 (3):
GJB1, HSD17B12, SEMA5A

Weak evidence from PAR-CLIP, PMID 23446348 (22):
AGO3, COX19, CYCS, DCTN6, GPR155, GRK7, KLHL27, MIXL1, POLQ, RAB9A, SFTPB, SLC30A2, STX17, TMEM134, TRIM72, TRIM73, TRIM74, UBE2G2, UBXN2A, XKR7, YIPF4, ZNF708

Weak evidence from PAR-CLIP, PMID 23592263 (23):
- ZNF17 (zinc finger protein 17)
- RPL30 (ribosomal protein L30)
- ERG28 (ergosterol biosynthesis 28 homolog)
- TIPE3 (TNF alpha induced protein 8 like 3)
- KLF3 (KLF transcription factor 3)
- PERP (p53 apoptosis effector related to PMP22)
- CANX (calnexin)
- ZSCAN25 (zinc finger and SCAN domain containing 25)
- GBA2 (glucosylceramidase beta 2)
- RABL2B (RAB, member of RAS oncogene family like 2B)
- ZNF385A (zinc finger protein 385A)
- IGFBP4 (insulin like growth factor binding protein 4)
- GLG1 (golgi glycoprotein 1)
- HDGF (heparin binding growth factor)
- SRGAP1 (SLIT-ROBO Rho GTPase activating protein 1)
- SEC22C (SEC22 homolog C, vesicle trafficking protein)
- AGO2 (argonaute RISC catalytic component 2)
- ZNF317 (zinc finger protein 317)
- NFASC (neurofascin)
- AKAP11 (A-kinase anchoring protein 11)
- VCL (vinculin)
- RABL2A (RAB, member of RAS oncogene family like 2A)
- ETV7 (ETS variant transcription factor 7)

Weak evidence from PAR-CLIP, PMID 24398324 (2):
MED13, BARX1

Weak evidence from PAR-CLIP, PMID 26701625 (15):
- LDLR (low density lipoprotein receptor)
- HSPG2 (heparan sulfate proteoglycan 2)
- HIC2 (HIC ZBTB transcriptional repressor 2)
- BCAP31 (B cell receptor associated protein 31)
- LMNB2 (lamin B2)
- RBPJ (recombination signal binding protein for immunoglobulin kappa J region)
- NUP98 (nucleoporin 98 and 96 precursor)
- LRRC58 (leucine rich repeat containing 58)
- GATA2 (GATA binding protein 2)
- MECP2 (methyl-CpG binding protein 2)
- NGFR (nerve growth factor receptor)
- CSK (C-terminal Src kinase)
- CLDN4 (claudin 4)
- TMEM184B (transmembrane protein 184B)
- NUDT8 (nudix hydrolase 8)

Weak evidence from PAR-CLIP, PMID 27292025 (3):
GALNS, HNRNPA3, MEIS1
